RNA5-8SN5 (RNA, 5.8S ribosomal 1)
Signalling relations curated in SPIKE. Organism: Homo sapiens.

- Member of: rDNA (family)